Module: Salmonella enterica pathogenicity signature, Vi antigen
KEGG module M00857
Class: Signature modules > Gene set > Pathogenicity

## Required orthologs, block by block
Step 1: Vi polysaccharide biosynthesis protein TviA (tviA, K22914)
Step 2: UDP-N-acetylglucosamine 6-dehydrogenase (tviB, vipA, K22926)
Step 3: UDP-N-acetyl-alpha-D-glucosaminouronate 4-epimerase (tviC, vipB, K22925)
Step 4: Vi polysaccharide biosynthesis protein TviD (tviD, K22915)
Step 5: Vi polysaccharide biosynthesis protein TviE (tviE, vipC, K22916)
Step 6: Vi polysaccharide export protein VexE (vexE, K22917)
Step 7: complex of Vi polysaccharide export protein VexA (vexA, tviF, K22924) + Vi polysaccharide transport system permease protein (vexB, K22921) + Vi polysaccharide transport system ATP-binding protein (vexC, K22923) + Vi polysaccharide transport system permease protein (vexD, K22922)

## Logical definition
K22914 K22926 K22925 K22915 K22916 K22917 (K22924+K22921+K22923+K22922)

## Organisms with the complete set
  7 genomes: Bacteria 7
  Including Salmonella enterica subsp. enterica serovar Typhi CT18, Salmonella enterica subsp. enterica serovar Typhi Ty2, Salmonella enterica subsp. enterica serovar Typhi P-stx-12, Salmonella enterica subsp. enterica serovar Typhi Ty21a, Salmonella enterica subsp. enterica serovar Paratyphi C, Citrobacter braakii

## References
  Hu X et al. Vi capsular polysaccharide: Synthesis, virulence, and application. Crit Rev Microbiol 43:440-452 (2017) doi:10.1080/1040841X.2016.1249335
  Keestra-Gounder AM et al. Now you see me, now you don't: the interaction of Salmonella with innate immune receptors. Nat Rev Microbiol 13:206-16 (2015) doi:10.1038/nrmicro3428
  Johnson R et al. Typhoidal Salmonella: Distinctive virulence factors and pathogenesis. Cell Microbiol 20:e12939 (2018) doi:10.1111/cmi.12939
